PDE6D (Homo sapiens): relations recorded in KEGG
These relations were computed from reaction records, so a cited paper may support only one of the underlying steps.

PDE6D catalyses a step that precedes the step catalysed by ACSL4; ACSM5; ACSS2; ADPGK; ASNS; ASS1; CARNS1; FBP1; HLCS; LIPT1; NADSYN1; PPCS; SEPHS1; SLC27A5.